# SENP1
Type: protein
Organism: Homo sapiens
Identifier: Q9P0U3
Protein name: Sentrin-specific protease 1

Targets:
- SENP1 up-regulates the activity of GCM1 by desumoylation. PMID 21791615
- SENP1 up-regulates HIF1A by desumoylation. PMID 17981124
- SENP1 destabilizes AKT (protein family) by desumoylation at Lys276. PMID 23884910
- SENP1 destabilizes AKT1 by desumoylation at Lys276. PMID 23884910